Brugine
KEGG compound C10849

Properties
Formula: C12H19NO2S2
Exact mass: 273.0857
Mol weight: 273.42

Classification
Phytochemical compounds > Alkaloids > Alkaloids derived from ornithine > Tropane alkaloids

Cross-references
CAS: 14912-30-2
PubChem: 13032
ChEBI: 3194
KNApSAcK: C00002281
J-GLOBAL: J533.480B
